Possible Homo sapiens genes, matched automatically to the figure's text: JAK1, JAK3, STAT1, STAT3, STAT6, CD4, GZMB, IFNR, APCS
Possible Mus musculus genes, matched automatically to the figure's text: Jak1, Jak3, Stat1, Stat3, Stat6, Cd4, Gzmb, Apcs

Caption: Signaling pathway and biological functions of IL-2 family cytokines in TME. (A) The IL-2 family cytokine receptors share the common γ chain. Unlike IL-2 and IL-15 receptors, IL-4, IL-7, IL-9 and IL-21 are composed of 2 subunits, including the γc. IL-2R and IL-15R share the IL-2/15Rβ subunit. Upon cytokine binding, receptor dimerization or oligomerization is induced, leading to activation via phosphorylation of JAK1 and JAK3. The activated JAKs phosphorylate specific tyrosine residues on STAT proteins. While the specific STAT proteins activated vary depending on the cytokine, STAT1, STAT3, and STAT5 commonly serve as the primary signal transducers. (B) These receptors are expressed on various immune cells, including T cells, B cells, and NK cells, and each cytokine signal precisely regulates distinct biological functions. They regulate proliferation, differentiation, activation, and survival of immune cells. Notably, through complex regulatory mechanisms within the TME, these signals can exert either anti-tumor or pro-tumor effects
Paper: Advances in IL-2 Family Cytokine-Based Cancer Therapies: Overcoming Challenges Through Molecular Engineering and Delivery Strategies. Hyunseo An, et al. Immune Netw. 2026 Feb;26(1). PMC12962837, F1
Pathway figure: Advances in IL-2 Family Cytokine-Based Cancer Therapies: Overcoming Challenges Through Molecular Engineering and Delivery Strategies
